CHCHD4: pathway-derived functional interactions
Reactome functional interaction network. Organism: Homo sapiens.

- CHCHD4 acts on [catalysis] CHCHD10, CHCHD2, CHCHD3, CHCHD5, COX19.
- CHCHD4 is functionally linked, without direction, to [same complex] GFER.